PEX19: pathway-derived functional interactions
Reactome functional interaction network. Organism: Homo sapiens.

PEX19 is functionally linked, without direction, to [same complex, shared input] ABCD1, ABCD2, ABCD3, ACBD5, ALDH3A2, ATAD1, FIS1, GDAP1, PEX11B, PEX12, PEX13, PEX14, PEX16, PEX2, PEX26, PEX3, PXMP2, PXMP4, SLC25A17.